Nafronyl
Rattus norvegicus, Comparative Toxicogenomics Database, MeSH D009257

Nafronyl affects the activity of protein:
- Cs (PMID 6313951)

Effects on cell and tissue processes:
- Nafronyl affects malate dehydrogenase activity, in Cerebral Cortex, Mitochondria (PMID 6313951)
- Nafronyl affects NADH dehydrogenase activity, in Cerebral Cortex, Mitochondria (PMID 6313951)
- Nafronyl affects regulation of cytochrome-c oxidase activity, in Cerebral Cortex, Mitochondria (PMID 6313951)
